Network: Eumelanin biosynthesis
KEGG network element N01552, Homo sapiens
Type: Reference

Definition
Tyr -- TYR -> Dopaquinone -- DCT >> TYRP1 -> Eumelanin

Steps
Step 1: Tyr (L-Tyrosine) is converted or moved to Dopaquinone by TYR.
Step 2: Dopaquinone is converted or moved to Eumelanin by DCT, then TYRP1.

Metabolites
- L-Tyrosine (C00082)
- Dopaquinone (C00822)
- Eumelanin (C17937)

Genes
- TYR; tyrosinase (GeneID 7299)
- DCT; dopachrome tautomerase (GeneID 1638)
- TYRP1; tyrosinase related protein 1 (GeneID 7306)

Network maps
- Dopamine and serotonin metabolism (nt06028)

Pathways
- Tyrosine metabolism (hsa00350)

References
- Hearing VJ. Determination of melanin synthetic pathways. J Invest Dermatol 131:E8-E11 (2011) doi:10.1038/skinbio.2011.4
